MNXR157315: Fatty Acid Beta Oxidation (C10:1->C10:2), Peroxisomal

Reaction: (2E,4E)-decadienoyl-CoA + H2O2 = (4E)-decenoyl-CoA(4-) + O2
Mass and charge balanced.
Compounds:
- (2E,4E)-decadienoyl-CoA (MNXM1104901; chebi:62244), C31H46N7O17P3S, charge -4, SMILES CCCCC/C=C/C=C/C(=O)SCCNC(=O)CCNC(=O)[C@H](O)C(C)(C)COP(=O)([O-])OP(=O)([O-])OC[C@H]1O[C@@H](N2C=NC3=C2N=CN=C3N)[C@H](O)[C@@H]1OP(=O)([O-])[O-]
- H2O2 (MNXM732620; chebi:16240), H2O2, charge 0, SMILES [H]OO[H]
- (4E)-decenoyl-CoA(4-) (MNXM1105050; chebi:234369), C31H48N7O17P3S, charge -4, SMILES CCCCC/C=C/CCC(=O)SCCNC(=O)CCNC(=O)[C@H](O)C(C)(C)COP(=O)([O-])OP(=O)([O-])OC[C@H]1O[C@@H](N2C=NC3=C2N=CN=C3N)[C@H](O)[C@@H]1OP(=O)([O-])[O-]
- O2 (MNXM735438; chebi:15379), O2, charge 0, SMILES O=O

The same reaction in each source database:
- BiGG FAOXC101C102x (Fatty Acid Beta Oxidation (C10:1->C10:2), Peroxisomal): Hydrogen peroxide + 2,4-Decadienoyl Coenzyme A = O2 O2 + 4-Decenoyl Coenzyme A
- BiGG RE3626M (Acyl Coenzyme A Oxidase): Hydrogen peroxide + 2,4-Decadienoyl Coenzyme A = O2 O2 + 4-Decenoyl Coenzyme A
